MNXR161626: Phospholipid: diacylglycerol acyltransferase (14:0/20:5(5Z,8Z,11Z,14Z,17Z)/22:6(4Z,7Z,10Z,13Z,16Z,19Z))

Reaction: 1,2-Diacyl-sn-glycerol(14:0/20:5(5Z,8Z,11Z,14Z,17Z)) + Phosphatidylethanolamine(18:2(9Z,12Z)/22:6(4Z,7Z,10Z,13Z,16Z,19Z)) = 1-18:2(9Z,12Z)-2-lysophosphatidylethanolamine + Triacylglycerol (14:0/20:5(5Z,8Z,11Z,14Z,17Z)/22:6(4Z,7Z,10Z,13Z,16Z,19Z))
Not balanced or not checked.

The same reaction in each source database:
- BiGG PLDAGAT_MYRS_EPA_DHA_PE_16_c (Phospholipid: diacylglycerol acyltransferase (14:0/20:5(5Z,8Z,11Z,14Z,17Z)/22:6(4Z,7Z,10Z,13Z,16Z,19Z))): 1-18:2(9Z,12Z)-2-lysophosphatidylethanolamine + Triacylglycerol (14:0/20:5(5Z,8Z,11Z,14Z,17Z)/22:6(4Z,7Z,10Z,13Z,16Z,19Z)) = 1,2-Diacyl-sn-glycerol(14:0/20:5(5Z,8Z,11Z,14Z,17Z)) + Phosphatidylethanolamine(18:2(9Z,12Z)/22:6(4Z,7Z,10Z,13Z,16Z,19Z))
